Organism: Cladobotryum sp. 11231
Core enzymes: NRPS-like

Genes, in cluster order
- frzF (QQO98476.1): methyltransferase FrzF
- frzE (QQO98477.1): methyltransferase FrzE
- frzH (QQO98478.1): aldolase FrzH
- frzG (QQO98479.1): 2OG-Fe(II)-dependent dioxygenase FrzG
- frzJ (QQO98480.1): phosphotransferase FrzJ
- frzL (QQO98481.1): cytochrome P450 monooxygenase FrzL
- frzC (QQO98482.1): cytochrome P450 monooxygenase FrzC
- frzD (QQO98483.1): NADH-dependent flavin oxidoreductase FrzD
- frzI (QQO98484.1): short-chain dehydrogenase/reductase FrzI
- frzA (QQO98485.1): NRPS-like enzyme FrzA
- frzB (QQO98486.1): short-chain dehydrogenase/reductase FrzB
- frzK (QQO98487.1): phosphoribosylpyrophosphate amidotransferase FrzK

References: PMID 33372776, doi:10.1021/jacs.0c12352

The cluster makes FR901483 (FunBGCs FBGC00173).